Regulator: Riluzole
Type: chemical
Organism: Homo sapiens
Identifier: CHEBI:8863

Targets:
Riluzole (chemical) up-regulates the activity of KCNN1 by chemical activation. PMID 18955585
Riluzole (chemical) up-regulates the activity of KCNN2 by chemical activation. PMID 18955585
Riluzole (chemical) up-regulates the activity of KCNN3 by chemical activation. PMID 18955585
Riluzole (chemical) up-regulates the activity of KCNN4 by chemical activation. PMID 18955585
Riluzole (chemical) down-regulates the activity of UGT1A1 by chemical inhibition. PMID 21030469